Rubidium
Homo sapiens, Comparative Toxicogenomics Database, MeSH D012413

Interactions in context:
- [ATP12A protein co-treated with ATP4B protein] results in increased uptake of Rubidium (PMID 8853415)
- Ouabain inhibits the reaction [[ATP12A protein co-treated with ATP4B protein] results in increased uptake of Rubidium] (PMID 8853415)
- Sch 28080 inhibits the reaction [[ATP12A protein co-treated with ATP4B protein] results in increased uptake of Rubidium] (PMID 8853415)
- Rubidium inhibits the reaction [Gramicidin results in decreased expression of KCNH2 protein modified form] (PMID 19139152)
- [ezogabine results in increased activity of KCNQ4 protein] which results in increased export of Rubidium (PMID 21782781)
- azosemide inhibits the reaction [SLC12A2 protein results in increased uptake of Rubidium] (PMID 29959396)
- Bumetanide inhibits the reaction [SLC12A2 protein results in increased uptake of Rubidium] (PMID 29959396)
- Ethacrynic Acid inhibits the reaction [SLC12A2 protein results in increased uptake of Rubidium] (PMID 29959396)
- Furosemide inhibits the reaction [SLC12A2 protein results in increased uptake of Rubidium] (PMID 29959396)
- piretanide inhibits the reaction [SLC12A2 protein results in increased uptake of Rubidium] (PMID 29959396)
- SLC12A2 protein results in increased uptake of Rubidium (PMID 29959396)
- Ticrynafen inhibits the reaction [SLC12A2 protein results in increased uptake of Rubidium] (PMID 29959396)
- Torsemide inhibits the reaction [SLC12A2 protein results in increased uptake of Rubidium] (PMID 29959396)

Effects on cell and tissue processes:
- Rubidium affects glucose metabolic process, in Urine (PMID 25874871)
- [Metals, Heavy results in increased abundance of Rubidium] which results in increased head development, in Body Regions (PMID 35490160)
- [Metals, Heavy results in increased abundance of Rubidium] which results in increased positive regulation of developmental growth, in Body Regions (PMID 35490160)
